Relations of Homo sapiens LINC02912 in Comparative Toxicogenomics Database, through Pathway Commons
Gene-to-gene relations here were derived automatically, often by joining two papers through a shared chemical. They need not mean that one gene acts on the other.

LINC02912 is affected by CGP 52608 [PMID 28238834]; cadmium atom [PMID 35301059].
LINC02912 is in a complex with RORA.